Relations of Homo sapiens LINC01954 in Comparative Toxicogenomics Database, through Pathway Commons

LINC01954 is affected by 17beta-estradiol [PMID 31614463]; N-Nitrosopyrrolidine [PMID 32234424]; O-methyleugenol [PMID 32234424]; aflatoxin B1 [PMID 32234424]; benzo[a]pyrene [PMID 32234424].